# TRIM28
Organism: Homo sapiens
Identifier: Q13263
Protein name: Transcription intermediary factor 1-beta

Regulation collected from pathway and interaction resources:
1. ATM (Serine-protein kinase ATM) inhibits (majority of sources) or activates TRIM28 [HPRD, PhosphoSite, REACH, RLIMS-P, SPIKE, Sparser, Wang, dbPTM, iPTMnet, phosphoELM; PMID 16862143, 17942393, 18657500, 21642969, 22491012, 22715096, 23318425, 23645696, 26212333, 27364555, 27376578, 28607002, 30323812, 32060145, 32156811, 34194047, 34419074, 34518220, 19071136, 19584288, 20424263, 20858735, 21868291, 22205726, 22496453, 22649771, 23034801, 23096706, 23346550, 23352131, 23370278, 23554604, 23633913, 23935532, 24461736, 24657165, 24754998, 24794298, 25128619, 25173936, 25404613, 25533843, 25846574, 25905708, 25956864, 26158765, 26293668, 26671524, 27432546, 27602502, 27820601, 28249048, 28439615, 28624372, 28739276, 28847822, 28847828, 28851455, 29540829, 30917875, 32061892, 33322746, 34440406, 35031618, 18285803, 17178852, 17525332]
2. CHEK2 (Serine/threonine-protein kinase Chk2) inhibits TRIM28 [HPRD, PhosphoSite, REACH, RLIMS-P, SIGNOR, Sparser, iPTMnet, phosphoELM; PMID 28864417, 29955894, 33783327, 21851590, 22715096, 23050241, 23109886, 23219173, 24754998, 25404613, 26158765, 28847828, 29035535, 30323812, 33322746]
3. TRIM28 (Transcription intermediary factor 1-beta) activates TRIM28 [HINT, HPRD, Lit-BM-17, SPIKE; PMID 10653693, 12096914, 12438698, 12684500, 17298944, 18488044, 20864041, 24018422, 31028095, 31204252, 31289231, 31427381, 11331580, 10748030]
4. ATR (Serine/threonine-protein kinase ATR) acts on TRIM28 [REACH, SPIKE, Sparser, dbPTM; PMID 22496453, 23370278, 33665206, 18077418, 16862143, 17178852, 17525332, 17942393, 20424263]
5. MAGEC2 (Melanoma-associated antigen C2) activates TRIM28 [BioGRID, HINT, IntAct, Lit-BM-17, SIGNOR, Sparser; PMID 35743282, 20864041, 21277283, 23096706, 35927984, 24866244, 27775077, 28394358]
6. CHEK1 (Serine/threonine-protein kinase Chk1) acts on TRIM28 [HPRD, PhosphoSite, REACH, RLIMS-P, Sparser, iPTMnet, phosphoELM; PMID 21851590, 21858151, 22496453, 22715096, 23109886, 23219173, 33665206]
7. SMARCAD1 (SWI/SNF-related matrix-associated actin-dependent regulator of chromatin subfamily A containing DEAD/H box 1) activates TRIM28 [HINT, SIGNOR, SPIKE; PMID 21549307, 29284678, 31204252, 33961781, 35271311, 18675275]
8. UBE2I (SUMO-conjugating enzyme UBC9) activates TRIM28 [BioGRID, HINT, SPIKE; PMID 38172120, 18082607, 18488044, 24018422, 26055329, 31427381]
9. PRKDC (DNA-dependent protein kinase catalytic subunit) activates TRIM28 [REACH, SPIKE, Sparser; PMID 23370278, 27432546, 32133046, 35031618, 19444312]
10. ZNF350 (Zinc finger protein 350) activates TRIM28 [BioGRID, HINT, SPIKE; PMID 15596820, 17079232, 22975076, 33961781, 14519192]
11. TRIM24 (Transcription intermediary factor 1-alpha) acts on TRIM28 [HINT, HPRD, PhosphoPoint, SPIKE; PMID 12684500, 21531907, 30479348, 35271311]
12. MAGEA3 (Melanoma-associated antigen 3) activates TRIM28 [HINT, IntAct, Lit-BM-17, SIGNOR; PMID 20864041, 21277283, 28394358]
13. HDAC1 (Histone deacetylase 1) activates TRIM28 [BioGRID, SPIKE; PMID 21669397, 18381204]
14. HDAC10 (Polyamine deacetylase HDAC10) inhibits TRIM28 [SPIKE; PMID 20032463]
15. HDAC3 (Histone deacetylase 3) activates TRIM28 [SPIKE; PMID 18037959]
16. PPP1CA (Serine/threonine-protein phosphatase PP1-alpha catalytic subunit) activates TRIM28 [SIGNOR, SPIKE; PMID 20424263]
17. PPP1CB (Serine/threonine-protein phosphatase PP1-beta catalytic subunit) activates TRIM28 [SPIKE; PMID 20424263]
18. PPP4C (Serine/threonine-protein phosphatase 4 catalytic subunit) inhibits TRIM28 [SIGNOR; PMID 22732494]
19. PRKCD (Protein kinase C delta type) inhibits TRIM28 [REACH, SIGNOR, iPTMnet; PMID 18590578]
20. PRKDC+XRCC6 complex inhibits TRIM28 [SPIKE; PMID 19444312]
21. RIPK3 (Receptor-interacting serine/threonine-protein kinase 3) inhibits TRIM28 [PhosphoSite, REACH, SIGNOR; PMID 34419074]
22. SENP1 (Sentrin-specific protease 1) inhibits TRIM28 [SPIKE; PMID 17942393]
23. Signalling regulators without a cited paper, each activates TRIM28: CLK1, CLK2, IRAK3, MAP3K7, MAPK3, MAPK7, MAPK8, MKNK2, PRKACA, PRKCZ, STK16, SYK [PhosphoNetworks, Wang]
24. Signalling regulators without a cited paper, each acts on TRIM28: LYN, MAPKAPK2 [PhosphoSite, iPTMnet]
25. ZNF350 (Zinc finger protein 350) induces transcription of TRIM28 [ExTRI, TRRUST, DoRothEA confidence D; PMID 15596820, 17079232, 22975076, 23991171]
26. RRP1B acts on TRIM28 [LncRNADisease; PMID 19710015]
27. Phosphorylation at Tyr449 by LYN [PhosphoSite]
28. Phosphorylation at Tyr458 by LYN [PhosphoSite]
29. Phosphorylation at Ser473 by CHEK2 [HPRD, PhosphoSite, REACH, RLIMS-P, SIGNOR, Sparser, phosphoELM; PMID 21851590, 22715096, 23050241, 23109886, 23219173, 24754998, 25404613, 26158765, 28847828, 29035535, 30323812, 33322746]; CHEK1 [HPRD, PhosphoSite, REACH, RLIMS-P, Sparser, phosphoELM; PMID 21851590, 22496453, 22715096, 23109886, 23219173, 33665206]; RIPK3 [PhosphoSite, REACH, SIGNOR; PMID 34419074]; PRKCD [REACH, SIGNOR; PMID 18590578]; MAPKAPK2 [PhosphoSite]; MTOR [PhosphoSite]
30. Phosphorylation at Tyr517 by LYN [PhosphoSite]
31. Dephosphorylation at Ser824 by PPP1CA [SIGNOR; PMID 20424263]
32. Phosphorylation at Ser824 by ATR [HPRD, PhosphoSite, REACH, RLIMS-P, Sparser, dbPTM, phosphoELM; PMID 19071136, 19584288, 20424263, 20858735, 21868291, 22205726, 22496453, 22649771, 23034801, 23096706, 23352131, 23370278, 23554604, 23633913, 23935532, 24461736, 24657165, 24754998, 24794298, 25128619, 25173936, 25404613, 25533843, 25846574, 25905708, 25956864, 26158765, 26293668, 26671524, 27432546, 27602502, 27820601, 28249048, 28439615, 28624372, 28739276, 28847822, 28847828, 28851455, 29540829, 30917875, 32061892, 32156811, 33322746, 34440406, 35031618, 16862143, 17178852, 17525332, 17942393]; ATM [HPRD, PhosphoSite, REACH, RLIMS-P, Sparser, dbPTM, phosphoELM; PMID 19071136, 19584288, 20424263, 20858735, 21868291, 22205726, 22496453, 22649771, 23034801, 23096706, 23352131, 23370278, 23554604, 23633913, 23935532, 24461736, 24657165, 24754998, 24794298, 25128619, 25173936, 25404613, 25533843, 25846574, 25905708, 25956864, 26158765, 26293668, 26671524, 27432546, 27602502, 27820601, 28249048, 28439615, 28624372, 28739276, 28847822, 28847828, 28851455, 29540829, 30917875, 32061892, 32156811, 33322746, 34440406, 35031618, 16862143, 17178852, 17525332, 17942393]; MTOR [PhosphoSite, Sparser; PMID 25846574]
33. Binding partners, no direction known: EZH2 [BioGRID, InnateDB; PMID 32956422, 24457600]; IRF1 [HINT, InnateDB; PMID 21245151, 23134341]; NCOR1 [SPIKE, Wang; PMID 11013263]; PAX3 [BioGRID, SPIKE; PMID 16945326, 20032463]; STAT4 [SPIKE; PMID 18381204]; STAT6 [SPIKE; PMID 18381204]; ZNF333 [HINT, IntAct; PMID 31403225, 33961781]; ZNF620 [HINT, IntAct; PMID 33961781, 35271311, 34819669]; ZNF649 [HINT, IntAct; PMID 31403225, 33961781, 35271311]; ZNF689 [HINT, HPRD; PMID 33961781, 35271311, 16568080]; ZNF689 [HINT, HPRD; PMID 33961781, 35271311, 16568080]; ZNF765 [HINT, IntAct; PMID 31403225, 33961781]

Intercellular roles and location: intracellular, receptor
NetPath pathways: Corticotropin-releasing hormone (CRH); Tumor necrosis factor (TNF) alpha